MNXR156435: Exchange of 4-Hydroxy-2-Nonenal

Reaction: 4-hydroxynon-2-enal (MNXM1371960) [side 1] = 4-hydroxynon-2-enal (MNXM1371960) [side 2]
Mass and charge balanced. Transport between compartments.

The same reaction in each source database:
- BiGG EX_CE2006_e (Exchange of 4-Hydroxy-2-Nonenal): 4-hydroxy-2-nonenal [model boundary] = 4-hydroxy-2-nonenal [extracellular]
